Curated chemical-gene interactions, Comparative Toxicogenomics Database
Organism: Rattus norvegicus

The compound results in decreased activity of protein:
- Slc12a2 (PMID 16709721)
- Slc19a1 (PMID 14612385)

The compound results in decreased activity of protein mutant form:
- Slc12a2 (PMID 12556450)

Interactions in context:
- the compound inhibits the reaction [Glucose results in increased secretion of INS1 protein] (PMID 22872759)
- the compound inhibits the reaction [Manganese results in increased expression of SLC12A2 protein] (PMID 25817889)
- the compound inhibits the reaction [Manganese results in increased oxidation of SLC12A2 protein] (PMID 25817889)
- the compound inhibits the reaction [Manganese results in increased phosphorylation of and results in increased activity of SLC12A2 protein] (PMID 25817889)
- the compound inhibits the reaction [SLC12A2 protein results in increased uptake of Rubidium] (PMID 14630635)
- [calyculin A results in increased phosphorylation of SLC12A2 protein] inhibits the reaction [the compound inhibits the reaction [SLC12A2 protein results in increased uptake of Rubidium]] (PMID 14630635)
- the compound inhibits the reaction [SLC19A1 protein affects the transport of Methotrexate] (PMID 14612385)
- the compound inhibits the reaction [SLC22A19 protein affects the transport of estrone sulfate] (PMID 16079298)
- the compound inhibits the reaction [SLC22A8 protein results in increased uptake of estrone sulfate] (PMID 10224140)

Effects on cell and tissue processes:
- the compound inhibits the reaction [Manganese results in increased reactive nitrogen species metabolic process], in Astrocytes, Cells, Cultured (PMID 25817889)
- the compound inhibits the reaction [Manganese results in increased reactive oxygen species metabolic process], in Astrocytes, Cells, Cultured (PMID 25817889)
- the compound results in decreased regulation of blood pressure, in Cardiovascular System (PMID 17259435)
- the compound inhibits the reaction [Manganese affects regulation of cell size], in Astrocytes, Cells, Cultured (PMID 25817889)
- the compound affects the reaction [(3R)-((2,3-dihydro-5-methyl-3-((4-morpholinyl)methyl)pyrrolo-(1,2,3-de)-1,4-benzoxazin-6-yl)(1-naphthalenyl))methanone affects regulation of membrane hyperpolarization], in Prefrontal Cortex, Pyramidal Cells (PMID 31653479)
- the compound inhibits the reaction [[1-Methyl-3-isobutylxanthine co-treated with Colforsin] results in increased transepithelial chloride transport], in Colon, Intestinal Mucosa (PMID 18187619)
- the compound inhibits the reaction [rutecarpine results in increased transepithelial chloride transport], in Colon, Intestinal Mucosa (PMID 18187619)

Compound: Bumetanide (MeSH D002034)
